MNXR183333: UDP-alpha-D-glucose:anthocyanidin-3-O-beta-D-glucoside 5-O-glucosyltransferase

Reaction: UDP (MNXM1102128) + H(+) (MNXM1) + an anthocyanidin 3,5-di-O-beta-D-glucoside (MNXM739552) = UDP-alpha-D-glucose (MNXM1364019) + Anthocyanidin 3-O-beta-D-glucoside (MNXM738239)
Mass and charge balanced.
Compounds:
- UDP (MNXM1102128; chebi:58223), C9H11N2O12P2, charge -3, SMILES O=C1C=CN([C@@H]2O[C@H](COP(=O)([O-])OP(=O)([O-])[O-])[C@@H](O)[C@H]2O)C(=O)N1
- H(+) (MNXM1; mnx:PROTON), H, charge 1, SMILES [H+]
- an anthocyanidin 3,5-di-O-beta-D-glucoside (MNXM739552; chebi:57503), C27H28O15*2, charge 0, SMILES [*]C1=CC(C2=[O+]C3=C(C=C2O[C@@H]2O[C@H](CO)[C@@H](O)[C@H](O)[C@H]2O)C(O[C@@H]2O[C@H](CO)[C@@H](O)[C@H](O)[C@H]2O)=CC([O-])=C3)=CC([*])=C1O
- UDP-alpha-D-glucose (MNXM1364019; chebi:58885), C15H22N2O17P2, charge -2, SMILES O=C1C=CN([C@@H]2O[C@H](COP(=O)([O-])OP(=O)([O-])O[C@H]3O[C@H](CO)[C@@H](O)[C@H](O)[C@H]3O)[C@@H](O)[C@H]2O)C(=O)N1
- Anthocyanidin 3-O-beta-D-glucoside (MNXM738239; seedM:cpd19166), C21H18O10*2, charge 0, SMILES [*]C1=CC(C2=C(O[C@@H]3O[C@H](CO)[C@@H](O)[C@H](O)[C@H]3O)C=C3C(=O)C=C(O)C=C3O2)=CC([*])=C1O

The same reaction in each source database:
- ModelSEED rxn40111 (UDP-alpha-D-glucose:anthocyanidin-3-O-beta-D-glucoside 5-O-glucosyltransferase): UDP-glucose + Anthocyanidin 3-O-beta-D-glucoside = UDP + Anthocyanidin-3,5-diglucoside
